Apigenin
Xenopus laevis, Comparative Toxicogenomics Database, MeSH D047310

Interactions in context:
- Apigenin inhibits the reaction [[6-fluorotestosterone co-treated with Norgestrel] binds to and results in increased activity of AR.L protein] (PMID 33049310)
- Apigenin binds to and results in increased activity of ESR1.L protein (PMID 33049310)
- Apigenin binds to and results in increased activity of ESR2.L protein (PMID 33049310)
- Apigenin inhibits the reaction [Sodium Chloride deficiency results in increased expression of SCNN1A mRNA] (PMID 15292045)
- Apigenin promotes the reaction [5-nitro-2-(3-phenylpropylamino)benzoic acid results in decreased expression of SCNN1A mRNA] (PMID 15292045)
- Apigenin binds to and results in increased activity of THRA.L protein (PMID 33049310)
